MYO18B (Homo sapiens): relations recorded in Comparative Toxicogenomics Database
Gene-to-gene relations here were derived automatically, often by joining two papers through a shared chemical. They need not mean that one gene acts on the other.

MYO18B has its state changed by OGA.
MYO18B is affected by Arsenic [PMID 36861143]; CGP 52608 [PMID 28238834]; aflatoxin B1 [PMID 32234424]; all-trans-retinoic acid [PMID 33167477]; benzo[a]pyrene [PMID 27901495]; doxorubicin [PMID 29803840]; enzyme inhibitor [PMID 23301498]; niclosamide [PMID 36318118]; triclosan [PMID 30510588]; valproic acid [PMID 29154799].
MYO18B is in a complex with RORA.